Reaction: iodonitrotetrazolium [side 1] = iodonitrotetrazolium [side 2]
Mass and charge balanced. Transport between compartments.

The same reaction in each source database:
- ModelSEED: iodonitrotetrazolium [inside] = iodonitrotetrazolium [outside]

Names: TrnRxn_cpd22643

Source identifiers: ModelSEED rxn39120
MetaNetX MNXR182728
